PTC2 (SGD:S000000891)
Organism: Saccharomyces cerevisiae S288C
Type: Gene Ontology causal activity model

Annotated activities:
- PTC2 has MAP kinase serine/threonine phosphatase activity; input HOG1 [PMID 12477803]
- PTC2 acts in negative regulation of endoplasmic reticulum unfolded protein response [PMID 9528768]
- PTC2 has protein serine/threonine phosphatase activity; input CDC28 [PMID 10580002]
- PTC2 has protein serine/threonine phosphatase activity; input IRE1 [PMID 9528768]
Other statements:
- PTC2 (located in cytoplasm) [PMID 12477803]
- PTC2 (located in nucleus) [PMID 14562095]